# AFAP1L2
Type: protein
Organism: Homo sapiens
Identifier: Q8N4X5
Protein name: Actin filament-associated protein 1-like 2

Curated causal relations that act on it:
RET (Proto-oncogene tyrosine-protein kinase receptor Ret) up-regulates the activity of AFAP1L2 by phosphorylation at Tyr54 (SSSSDEEyIYMNKVT).
  Evidence (PMID 19060924; Homo sapiens, HEK-293 cell): RET/PTC induced robust tyrosine phosphorylation of XB130, which promoted its subsequent association with the p85alpha subunit of phosphatidylinositol 3-kinase (PI 3-kinase). We identified tyrosine 54 of XB130 as the major target of RET/PTC-mediated phosphorylation and a critical binding site for the SH2 domains of p85alpha.